Pathway: 7-cyano-7-deazaguanine biosynthesis
Organism: Sulfolobus acidocaldarius (strain ATCC 33909 / DSM 639 / JCM 8929 / NBRC 15157 / NCIMB 11770)

Class: Purine metabolism

Member: 7-cyano-7-deazaguanine synthase, gene queC (Saci_0280), UniProt Q4JBY3, EC 6.3.4.20
  7-carboxy-7-carbaguanine + NH4(+) + 2 ATP => 7-cyano-7-carbaguanine + 2 AMP + 2 diphosphate + 2 H(+) [RHEA:27982]
  7-carboxy-7-carbaguanine + ATP + H(+) => 7-carboxyadenylyl-7-carbaguanine + diphosphate [RHEA:85175]
  7-carboxyadenylyl-7-carbaguanine + NH4(+) => 7-amido-7-carbaguanine + AMP + 2 H(+) [RHEA:85179]
  7-amido-7-carbaguanine + ATP => 7-iminomethyladenylyl-7-carbaguanine + diphosphate [RHEA:85183]
  7-iminomethyladenylyl-7-carbaguanine => 7-cyano-7-carbaguanine + AMP + H(+) [RHEA:85187]
  Cofactors: Zn(2+)
  Evidence for the pathway: by sequence model
